biphenylylacetic acid
Homo sapiens, Comparative Toxicogenomics Database, MeSH C012776

Interactions in context:
- UGT1A10 protein results in increased glucuronidation of biphenylylacetic acid (PMID 15117964)
- UGT1A3 protein results in increased glucuronidation of biphenylylacetic acid (PMID 15117964)
- UGT1A7 protein results in increased glucuronidation of biphenylylacetic acid (PMID 15117964)
- UGT1A8 protein results in increased glucuronidation of biphenylylacetic acid (PMID 15117964)
